HSPA5 (Homo sapiens): relations recorded in PhosphoSitePlus

HSPA5 has its phosphorylation controlled by CDK7 [PMID 25814448, 36042349].